KRTAP10-11 (Homo sapiens): relations recorded in Comparative Toxicogenomics Database

KRTAP10-11 is affected by Resveratrol [PMID 23557933]; atrazine [PMID 22378314]; benzo[a]pyrene [PMID 27901495]; bisphenol A [PMID 31601247]; cadmium atom [PMID 35301059]; fulvestrant [PMID 31601247]; valproic acid [PMID 29154799].